Transport Inner Membrane in Escherichia coli S88
Subsystem of iECS88_1305, a genome-scale metabolic model of Escherichia coli S88. It holds 10 reactions and 6 genes.

- Phosphoenolpyruvate [periplasm] + Phosphate [cytosol] → Phosphoenolpyruvate [cytosol] + Phosphate [periplasm]. Phosphoenolpyruvate phosphate antiporter periplasm, encoded by pgtP.
- Cellobiose [periplasm] + Phosphoenolpyruvate [cytosol] → Cellobiose 6 phosphate [cytosol] + Pyruvate [cytosol]. Cellobiose transport via PEPPyr  periplasm, encoded by ECS88_1611 and ECS88_1612 and ECS88_1613.
- Phosphoenolpyruvate [cytosol] + Salicin [periplasm] → Pyruvate [cytosol] + Salicin 6-phosphate [cytosol]. Salicin transport via PEPPyr  periplasm, encoded by ECS88_1611 and ECS88_1612 and ECS88_1613.
- Aminoimidazole-riboside [periplasm] ⇌ Aminoimidazole-riboside [cytosol]. Aminoimidazole riboside facilitated transport periplasm, no gene assigned.
- D-Glycerate 2-phosphate [periplasm] + Phosphate [cytosol] → D-Glycerate 2-phosphate [cytosol] + Phosphate [periplasm]. D Glycerate 2 phosphate phosphate antiporter periplasm, encoded by pgtP.
- ATP [cytosol] + L Cystine [periplasm] + H2O [cytosol] → ADP [cytosol] + L Cystine [cytosol] + H+ [cytosol] + Phosphate [cytosol]. L cystine uptake via ABC system periplasm (EC 3.6.3.21), no gene assigned.
- L-tartrate [periplasm] ⇌ L-tartrate [cytosol]. Tartrate facilitated transport periplasm, no gene assigned.
- 4-Hydroxyphenylacetate [periplasm] + H+ [periplasm] → 4-Hydroxyphenylacetate [cytosol] + H+ [cytosol]. 4 hydroxyphenylacetate transport in via proton symport periplasm, encoded by rhmT.
- 3-Phospho-D-glycerate [periplasm] + Phosphate [cytosol] → 3-Phospho-D-glycerate [cytosol] + Phosphate [periplasm]. 3 Phospho D glycerate phosphate antiporter periplasm, encoded by pgtP.
- 2 H+ [periplasm] + Oxaloacetate [periplasm] → 2 H+ [cytosol] + Oxaloacetate [cytosol]. Oxaloacetate transport via proton symport 2 H  periplasm, encoded by dctA.

Genes: pgtP, rhmT, dctA, ECS88_1611, ECS88_1612, ECS88_1613